Relations of Homo sapiens MIF4GD in Comparative Toxicogenomics Database, through Pathway Commons
Gene-to-gene relations here were derived automatically, often by joining two papers through a shared chemical. They need not mean that one gene acts on the other.

MIF4GD has its expression controlled by INS [PMID 28628672]; NOG [PMID 27188386]; TGFB1 [PMID 30165855].
MIF4GD is affected by 17beta-estradiol [PMID 30165855]; 3-isobutyl-1-methyl-7H-xanthine [PMID 28628672]; 4,4'-sulfonyldiphenol [PMID 28628672]; 5-aza-2'-deoxycytidine [PMID 23300844]; acrolein [PMID 32699268]; acrylamide [PMID 32763439]; alpha-pinene [PMID 32699268]; atrazine [PMID 22378314, 25929836]; benzo[a]pyrene [PMID 27901495]; bisphenol A [PMID 28628672]; cadmium atom [PMID 35301059]; cisplatin [PMID 23300844]; dexamethasone [PMID 28628672]; dorsomorphin [PMID 27188386]; indometacin [PMID 28628672]; mercury dibromide [PMID 26272509, 27188386]; methylmercury chloride [PMID 28001369]; nickel sulfate [PMID 22714537]; ozone [PMID 32699268]; p-chloromercuribenzoic acid [PMID 26272509, 27188386]; phenylmercury acetate [PMID 26272509, 27188386]; sunitinib [PMID 31533062]; temozolomide [PMID 31758290]; tunicamycin [PMID 29453283]; valproic acid [PMID 23179753, 25979313, 29154799].
MIF4GD is affected by volatile organic compound [PMID 32699268].